MNXR99974: Exchange of Galactosyl Glucosyl Ceramide

Reaction: beta-D-galactosyl-N-(tetracosanoyl)sphingosine (MNXM1105733) [side 1] = beta-D-galactosyl-N-(tetracosanoyl)sphingosine (MNXM1105733) [side 2]
Mass and charge balanced. Transport between compartments.
Compounds:
- beta-D-galactosyl-N-(tetracosanoyl)sphingosine (MNXM1105733; chebi:75186), C48H93NO8, charge 0, SMILES CCCCCCCCCCCCC/C=C/[C@@H](O)[C@H](CO[C@@H]1O[C@H](CO)[C@H](O)[C@H](O)[C@H]1O)NC(=O)CCCCCCCCCCCCCCCCCCCCCCC

The same reaction in each source database:
- BiGG EX_galgluside_hs_e (Exchange of Galactosyl Glucosyl Ceramide): Galactosyl glucosyl ceramide [model boundary] = Galactosyl glucosyl ceramide [extracellular]
- BiGG GALGLUSIDEtg (Galgluside hs intracellular transport): Galactosyl glucosyl ceramide [Golgi] = Galactosyl glucosyl ceramide [cytosol]
- BiGG GALGLUSIDEtg2 (Lactosylceramide Endocytosis): Galactosyl glucosyl ceramide [Golgi] = Galactosyl glucosyl ceramide [extracellular]
- BiGG GALGLUSIDEtl (Galgluside hs intracellular transport): Galactosyl glucosyl ceramide [lysosome] = Galactosyl glucosyl ceramide [cytosol]
- BiGG GALGLUSIDEtl2 (Lactosylceramide Endocytosis): Galactosyl glucosyl ceramide [lysosome] = Galactosyl glucosyl ceramide [extracellular]
- BiGG HMR_9627 (HMR 9627): Galactosyl glucosyl ceramide [cytosol] = Galactosyl glucosyl ceramide [endoplasmic reticulum]
- BiGG HMR_9640 (HMR 9640): Galactosyl glucosyl ceramide [extracellular] = Galactosyl glucosyl ceramide [cytosol]
